Class: enzyme

Ligands:
- RMC-113 (inhibitor, binding; pKd 7.3; human; PMID 40640184)
- LRK-4189 (binding; human; Degrader: DC50< 500 nM)
- TMX-4102 (binding; pKd 9.4; human; PMID 36898968)
- TMX-4153 (binding; pKd 7.4; human; PMID 36898968)

Target: phosphatidylinositol-5-phosphate 4-kinase type 2 gamma
Family: Phosphatidylinositol phosphate kinases; Type II PIP kinases (1-phosphatidylinositol-5-phosphate 4-kinase family)
Genes: human PIP4K2C; mouse Pip4k2c; rat Pip4k2c